Organism: Homo sapiens
Source: PhosphoSitePlus regulatory sites

Modified sites with a known effect (1):
- T362 phosphorylation: GEKKKKItVFKEISY | function: activity, induced; molecular association, regulation; intracellular localization | protein binding: ABCG2 (induced) | note: drug resistance/efflux | PMID 18056989

Protein: ABCG2 (ATP binding cassette subfamily G member 2 (JR blood group))
Protein type: Membrane protein, integral; Membrane protein, multi-pass; Transporter; Transporter, ABC family; Transporter, iron
UniProt: Q9UNQ0
